MNXR151067: vitamin D 1,25-hydroxylase

Reaction: calcitriol (MNXM1370932) + 2 an oxidized ferredoxin [iron-sulfur] cluster (MNXM178) + H2O (WATER) = calcidiol (MNXM1371240) + 2 a reduced ferredoxin [iron-sulfur] cluster (MNXM169) + 2 H(+) (MNXM1) + O2 (MNXM735438)
Mass and charge balanced.
Compounds:
- calcitriol (MNXM1370932; chebi:17823), C27H44O3, charge 0, SMILES C=C1/C(=C\C=C2/CCC[C@]3(C)[C@@H]([C@H](C)CCCC(C)(C)O)CC[C@@H]23)C[C@@H](O)C[C@@H]1O
- an oxidized ferredoxin [iron-sulfur] cluster (MNXM178; metacycM:Oxidized-ferredoxins), Fe2S2*8, charge 2, SMILES [*][*][Fe+3]1([*][*])[S-2][Fe+3]([*][*])([*][*])[S-2]1
- H2O (WATER; mnx:WATER), H2O, charge 0, SMILES [H]O[H]
- calcidiol (MNXM1371240; chebi:17933), C27H44O2, charge 0, SMILES C=C1CC[C@H](O)C/C1=C/C=C1\CCC[C@]2(C)[C@@H]([C@H](C)CCCC(C)(C)O)CC[C@@H]12
- a reduced ferredoxin [iron-sulfur] cluster (MNXM169; metacycM:Reduced-ferredoxins), Fe2S2*8, charge 1, SMILES [*][*][Fe+2]1([*][*])[S-2][Fe+3]([*][*])([*][*])[S-2]1
- H(+) (MNXM1; mnx:PROTON), H, charge 1, SMILES [H+]
- O2 (MNXM735438; chebi:15379), O2, charge 0, SMILES O=O
EC numbers: 1.14.15.22 (vitamin D 1,25-hydroxylase)

The same reaction in each source database:
- KEGG R11459: Calcidiol + Oxygen + 2 Reduced ferredoxin + 2 H+ <=> Calcitriol + 2 Oxidized ferredoxin + H2O
